Left side:
- eicosanoyl-CoA [icosanoyl-CoA(4−)]: CHEBI:57380; formula C41H70N7O17P3S, charge -4; SMILES CCCCCCCCCCCCCCCCCCCC(=O)SCCNC(=O)CCNC(=O)[C@H](O)C(C)(C)COP(=O)([O-])OP(=O)([O-])OC[C@H]1O[C@@H](n2cnc3c(N)ncnc32)[C@H](O)[C@@H]1OP(=O)([O-])[O-]
- 2-(9Z-octadecenoyl)-glycerol [2-oleoylglycerol]: CHEBI:73990; formula C21H40O4, charge 0; SMILES CCCCCCCC/C=C\CCCCCCCC(=O)OC(CO)CO
Right side:
- 1-eicosanoyl-2-(9Z)-octadecenoyl-sn-glycerol [1-icosanoyl-2-oleoyl-sn-glycerol]: CHEBI:75470; formula C41H78O5, charge 0; SMILES CCCCCCCC/C=C\CCCCCCCC(=O)O[C@@H](CO)COC(=O)CCCCCCCCCCCCCCCCCCC
- CoA [coenzyme A(4−)]: CHEBI:57287; formula C21H32N7O16P3S, charge -4; SMILES CC(C)(COP(=O)([O-])OP(=O)([O-])OC[C@H]1O[C@@H](n2cnc3c(N)ncnc32)[C@H](O)[C@@H]1OP(=O)([O-])[O-])[C@@H](O)C(=O)NCCC(=O)NCCS
Reaction SMILES (left to right): CCCCCCCCCCCCCCCCCCCC(=O)SCCNC(=O)CCNC(=O)[C@H](O)C(C)(C)COP(=O)([O-])OP(=O)([O-])OC[C@H]1O[C@@H](N2C=NC3=C2N=CN=C3N)[C@H](O)[C@@H]1OP(=O)([O-])[O-].CCCCCCCC/C=C\CCCCCCCC(=O)OC(CO)CO>>CCCCCCCC/C=C\CCCCCCCC(=O)O[C@@H](CO)COC(=O)CCCCCCCCCCCCCCCCCCC.CC(C)(COP(=O)([O-])OP(=O)([O-])OC[C@H]1O[C@@H](N2C=NC3=C2N=CN=C3N)[C@H](O)[C@@H]1OP(=O)([O-])[O-])[C@@H](O)C(=O)NCCC(=O)NCCS
Status: approved, chemically balanced.

Literature: PMID:12077311

These participants make up RHEA:38079: eicosanoyl-CoA + 2-(9Z-octadecenoyl)-glycerol = 1-eicosanoyl-2-(9Z)-octadecenoyl-sn-glycerol + CoA
Gene Ontology function: GO:0003846 2-acylglycerol O-acyltransferase activity
Specific form of: a 2-acylglycerol + an acyl-CoA = a 1,2-diacyl-sn-glycerol + CoA (RHEA:32947)
